aculene D (cpd39022) in ModelSEED biochemistry

formula C14H20O2, charge 0; SMILES CC=C1CC(=O)[C@]2(C)[C@@H]1CC=C(C)C[C@@H]2O; InChIKey KZFBNALEIDARGB-MBNYWOFBSA-N

Synonyms: (3aR,8S,8aR)-3-ethyl-8-hydroxy-6,8a-dimethyl-4,7,8,8a-tetrahydroazulen-1(3aH)-one

ChEBI 155910

Formed in:
- 2 O2 + asperaculane E + 2 reduced [NADPH--hemoprotein reductase] <=> 3 H2O + CO2 + H+ + aculene D + 2 oxidized [NADPH--hemoprotein reductase] (rxn55784)
- O2 + asperaculane G + reduced [NADPH--hemoprotein reductase] <=> 2 H2O + CO2 + aculene D + oxidized [NADPH--hemoprotein reductase] (rxn55786)
Consumed in:
- aculene D + L-prolyl-[peptidyl-carrier protein] <=> aculene B + holo-[peptidyl-carrier protein] (rxn55789)
- O2 + 2-Oxoglutarate + aculene D => H2O + CO2 + Succinate + aculene C (rxn55791)